Regulated entity: MAP1LC3A
Type: protein
Organism: Homo sapiens
Identifier: Q9H492
Protein name: Microtubule-associated protein 1 light chain 3 alpha

Curated causal relations that act on it:
ATG7 (Ubiquitin-like modifier-activating enzyme ATG7) up-regulates MAP1LC3A by binding.
  Evidence (PMID 22170151; Homo sapiens): Lc3-i is activated by the same atg7 involved in atg12 conjugation, transferred to atg3, a second e2-like enzyme, and finally conjugated to pe

FYCO1 (FYVE and coiled-coil domain-containing protein 1) up-regulates the activity of MAP1LC3A by binding.
  Evidence (PMID 26468287; Homo sapiens, HEK-293 cell): The preferential binding to LC3A and -B was confirmed in vivo by co-immunoprecipitation experiments of Myc-tagged FYCO1 and GFP fusions of human ATG8 family pro-teins expressed in HEK293 cells (Fig. 2B). GFP-LC3A and GFP-LC3B were efficiently co-precipitated with Myc-FYCO1,whereas GFP-LC3C, GFP-GABARAP, GFP-GABARAPL1 and-L2 were not. The effects we see on late steps of basal autophagy on mutation of the FYCO1 LIR motif correlate with a role of FYCO1 in regulating kinesin-mediated transport of LC3-positive autophagic structures.

NBR1 (Next to BRCA1 gene 1 protein) up-regulates MAP1LC3A by binding.
  Evidence (PMID 19250911; Homo sapiens, HEK-293 cell): We performed glutathione s-transferase (gst) pull-down assays using extracts from hek293 cells overexpressing an ha-tagged nbr1(d50r) mutant, which lacks the ability to bind p62 (lamark et al., 2003) and gst fusions of six human atg8 homologs: gabarap, gabarapl1, gabarapl2, lc3a, lc3b, and lc3c. Indeed, nbr1 interacted with all these members of the mammalian atg8 protein family.

TP53INP1 (Tumor protein p53-inducible nuclear protein 1) up-regulates MAP1LC3A by binding.
  Evidence (PMID 22421968; Homo sapiens): Tp53inp1-lc3 interaction occurs via a functional lc3-interacting region (lir).

TP53INP2 (Tumor protein p53-inducible nuclear protein 2) up-regulates MAP1LC3A by binding.
  Evidence (PMID 19056683; Homo sapiens): Tp53inp2 is a scaffold protein that recruits lc3 and/or lc3-related proteins to the autophagosome membrane by interacting with the transmembrane protein vmp1